# NagC (N-acetylglucosamine repressor, nagC, UniProt P0AF20)

Organism: Escherichia coli K-12

## Function
Acts as a repressor of the nagEBACD operon and acts both as an activator and a repressor for the transcription of the glmSU operon. Acts as a repressor of the nagEBACD operon and acts both as an activator and a repressor for the transcription of the glmSU operon..

## Reactions it takes part in
CRP-cAMP DNA-binding transcriptional dual regulator + NagC => CRP-cAMP DNA-binding transcriptional dual regulator II
NagC + Mlc => NagC DNA-binding transcriptional dual regulator
NagC + N-Acetyl-D-Glucosamine 6-Phosphate => NagC-NAcGlc-6-P

## Regulation
NagC inhibits (-) Class II promoter